LEFTY2
Organism: Homo sapiens
Protein name: Left-right determination factor 2

Receptors in cell-cell communication lists:
ACVR2B (Activin receptor type-2B): listed by Baccin 2019 (via LIANA), CellTalkDB, Cellinker (via LIANA), ConnectomeDB2025, LIANA consensus, LRdb, NicheNet v1, NicheNet v2, OmniPath ligrecextra, Ramilowski 2015, connectomeDB2020, iTALK; secreted ligand; inferred from the human pair; literature supported; stimulation; PMID 11952836
ACVR2A (Activin receptor type-2A): listed by CellTalkDB, Cellinker (via LIANA), ConnectomeDB2025, LIANA consensus, LRdb, NicheNet v1, NicheNet v2, OmniPath ligrecextra; inferred from the human pair; predicted; PMID 32196115, 11952836
ACVR1B (Activin receptor type-1B): listed by CellTalkDB, LIANA consensus, LRdb, NicheNet v1, NicheNet v2, OmniPath ligrecextra; predicted; PMID 32196115
ACVR1C (Activin receptor type-1C): listed by NicheNet v1; predicted
BMP15 (Bone morphogenetic protein 15): listed by OmniPath ligrecextra; inhibition
BMP2 (Bone morphogenetic protein 2): listed by OmniPath ligrecextra; inhibition
BMP4 (Bone morphogenetic protein 4): listed by OmniPath ligrecextra; inhibition
BMP5 (Bone morphogenetic protein 5): listed by OmniPath ligrecextra; inhibition
BMP6 (Bone morphogenetic protein 6): listed by OmniPath ligrecextra; inhibition
BMP7 (Bone morphogenetic protein 7): listed by OmniPath ligrecextra; inhibition
BMP8A (Bone morphogenetic protein 8A): listed by OmniPath ligrecextra; inhibition
BMP8B (Bone morphogenetic protein 8B): listed by OmniPath ligrecextra; inhibition
GDF1 (Embryonic growth/differentiation factor 1): listed by OmniPath ligrecextra; inhibition
GDF3 (Growth/differentiation factor 3): listed by OmniPath ligrecextra; inhibition
GDF5 (Growth/differentiation factor 5): listed by OmniPath ligrecextra; inhibition
GDF6 (Growth/differentiation factor 6): listed by OmniPath ligrecextra; inhibition
GDF7 (Growth/differentiation factor 7): listed by OmniPath ligrecextra; inhibition
NODAL (Nodal homolog): listed by OmniPath ligrecextra; inhibition
TDGF1: listed by CellPhoneDB v5; Signaling by Left-right determination factor; ligand-receptor; inhibitory; PMID 22710174
TGFB1 (Transforming growth factor beta-1 proprotein): listed by OmniPath ligrecextra; inhibition
TGFB2 (Transforming growth factor beta-2 proprotein): listed by OmniPath ligrecextra; inhibition
TGFB3 (Transforming growth factor beta-3 proprotein): listed by OmniPath ligrecextra; inhibition